Pathway: L-arginine biosynthesis
Organism: Azobacteroides pseudotrichonymphae genomovar. CFP2

Class: Amino-acid biosynthesis

Sub-pathway: N(2)-acetyl-L-ornithine from L-glutamate
Step 2 of 4: Acetylglutamate kinase, gene argB (CFPG_727), UniProt B6YS18, EC 2.7.2.8
  N-acetyl-L-glutamate + ATP = N-acetyl-L-glutamyl 5-phosphate + ADP [RHEA:14629]
  Location: Cytoplasm
  Function: Catalyzes the ATP-dependent phosphorylation of N-acetyl-L-glutamate.
  Evidence for the pathway: by sequence model
Step 3 of 4: N-acetyl-gamma-glutamyl-phosphate reductase, gene argC (CFPG_347), UniProt B6YQY8, EC 1.2.1.38
  N-acetyl-L-glutamate 5-semialdehyde + phosphate + NADP(+) = N-acetyl-L-glutamyl 5-phosphate + NADPH + H(+) [RHEA:21588]
  Location: Cytoplasm
  Function: Catalyzes the NADPH-dependent reduction of N-acetyl-5-glutamyl phosphate to yield N-acetyl-L-glutamate 5-semialdehyde.
  Evidence for the pathway: by sequence model
